Organism: Bartonella quintana (strain Toulouse) (Rochalimaea quintana)

Sub-pathway: glycine from L-serine
Step 1 of 1: Serine hydroxymethyltransferase, gene glyA (BQ05390), UniProt Q6G009, EC 2.1.2.1
  (6R)-5,10-methylene-5,6,7,8-tetrahydrofolate + glycine + H2O = (6S)-5,6,7,8-tetrahydrofolate + L-serine [RHEA:15481]
  Cofactors: pyridoxal 5'-phosphate
  Location: Cytoplasm
  Function: Catalyzes the reversible interconversion of serine and glycine with tetrahydrofolate (THF) serving as the one-carbon carrier. This reaction serves as the major source of one-carbon groups required for the biosynthesis of purines, thymidylate, methionine, and other important biomolecules. Also exhibits THF-independent aldolase activity toward beta-hydroxyamino acids, producing glycine and aldehydes, via a retro-aldol mechanism.
  Evidence for the pathway: by sequence model

Pathway: glycine biosynthesis (amino-acid biosynthesis) in Bartonella quintana (strain Toulouse) (Rochalimaea quintana).
